# AML1-ETO in AML
Organism: Homo sapiens
SIGNOR pathway: SIGNOR-AML1-ETO

The t(8;21) (q21;q22) translocation is among the commonest rearrangements in AML, causing enhanced marrow granulopoiesis with inhibition of erythropoiesis. This translocation causes the formation of the fusion oncoprotein AML1 (chr.21)-ETO (chr.8) joining the transcription factor RUNX1/AML1 fused to ETO. The N-terminal of AML1 interact with CBFb and with RUNX1 DNA binding sites, while ETO recruits a nuclear corepressor complex resulting in the dominant repression of AML1-regulated target genes involved in granulocytic differentiation (i.e. Myeloperoxidase, CDKN2A/p14ARF). CD45/PTPRC, a protein tyrosine phosphatase that acts as a negative regulator of cytokine/growth factor receptor and JAK/STAT signaling is also repressed. AML1/ETO directly interferes with recruitment of essential cofactors by a number of crucial hematopoietic transcription factors such as C/EBPα and PU.1/SPI1. AML1-ETO can also activate genes involved in stem cell self-renewal: Jagged and HES1 (Notch pathway) or Plakoglobin, which binds TCF/LEF and activates the Wnt target genes C-MYC and CYCLIN D1. PMID: 17125917

Causal relations, from stimulus to outcome:
FLT3 (Receptor-type tyrosine-protein kinase FLT3) [receptor] represses the expression of CEBPA [nuclear factor] by transcriptional regulation (indirect).
  Evidence (PMID 16146838; Homo sapiens): Oncogenic mutations of Flt3 also result in the activation of aberrant signaling pathways, including strong activation of STAT5, induction of STAT target genes, and repression of myeloid transcription factors c/EBP-3 and Pu.1.

SRSF2 (Serine/arginine-rich splicing factor 2) increases the expression of MDM2 by transcriptional regulation.
  Evidence (PMID 27524244; Homo sapiens): Using MDM2 P1 and P2 promoter-reporter systems, we screened clones regulating MDM2 transcriptions in a p53-independent manner by overexpression. Nine clones from the screening library showed enhanced MDM2 promoter activity and MDM2 expression in p53-deficient HCT116 cells. Among them, six clones, including NTRK2, GNA15, SFRS2, EIF5A, ELAVL1, and YWHAB mediated MAPK signaling for expressing MDM2.

AML1-ETO (fusion protein) represses the expression of JAK2 by transcriptional regulation (indirect).
  Evidence (PMID 22740448; Mus musculus, leukemia cell): Chromosome translocation 8q22;21q22 [t(8;21)] is commonly associated with acute myeloid leukemia (AML), and the resulting AML1-ETO fusion proteins are involved in the pathogenesis of AML. To identify novel molecular and therapeutic targets, we performed combined gene expression microarray and promoter occupancy (ChIP-chip) profiling using Lin(-)/Sca1(-)/cKit(+) cells, the major leukemia cell population, from an AML mouse model induced by AML1-ETO9a (AE9a).CD45, a protein tyrosine phosphatase and a negative regulator of cytokine/growth factor receptor and JAK/STAT signaling, is among those targets. Its expression is substantially down-regulated in leukemia cells. Consequently, JAK/STAT signaling is enhanced.

AML1-ETO (fusion protein) down-regulates the activity of CEBPA [nuclear factor] by binding.
  Evidence (PMID 11283671; Homo sapiens, U-937 cell): AML1–ETO inhibits CEBPA autoregulation in myeloid cells.[…]It was also demonstrated that AML1–ETO and C/EBPα physically interact in vivo.
  Evidence (PMID 11283671; Homo sapiens, leukemia cell): Here we show that AML1–ETO blocks C/EBPα –dependent activation of its own promoter and thereby inhibits autoregulation.

AML1-ETO (fusion protein) down-regulates CDKN2A by transcriptional regulation.
  Evidence (PMID 12091906; Homo sapiens): We have identified the p14(ARF) tumor suppressor, a mediator of the p53 oncogene checkpoint, as a direct transcriptional target of AML1 ETO.

AML1-ETO (fusion protein) down-regulates the activity of SPI1 [nuclear factor] by binding.
  Evidence (PMID 18519037; Homo sapiens, CV-1 cell): We found that AML1-ETO is able to inhibit Sp1 transactivity. We also found that this inhibition of Sp1 transactivity by AML1-ETO is achieved by interaction between Sp1 and RUNT domain of AML1

AML1-ETO (fusion protein) increases the expression of PTGS2 by transcriptional regulation (indirect).
  Evidence (PMID 23645839; Mus musculus, bone marrow cell): AML1-ETO (AE) is an oncogene that plays an important role in inducing self-renewal of hematopoietic stem/progenitor cells (HSPCs), leading to the development of leukemia stem cells. Here, we show that AE also induces expression of the Cox-2 gene and activates β-catenin in mouse bone marrow cells.

AML1-ETO (fusion protein) represses the expression of PTPRC [receptor] by transcriptional regulation (indirect).
  Evidence (PMID 22740448; Mus musculus, leukemia cell): Chromosome translocation 8q22;21q22 [t(8;21)] is commonly associated with acute myeloid leukemia (AML), and the resulting AML1-ETO fusion proteins are involved in the pathogenesis of AML. To identify novel molecular and therapeutic targets, we performed combined gene expression microarray and promoter occupancy (ChIP-chip) profiling using Lin(-)/Sca1(-)/cKit(+) cells, the major leukemia cell population, from an AML mouse model induced by AML1-ETO9a (AE9a).CD45, a protein tyrosine phosphatase and a negative regulator of cytokine/growth factor receptor and JAK/STAT signaling, is among those targets. Its expression is substantially down-regulated in leukemia cells. Consequently, JAK/STAT signaling is enhanced.

AML1-ETO (fusion protein) down-regulates the activity of JUN [nuclear factor] by binding.
  Evidence (PMID 12393465; Homo sapiens, Kasumi-1 cell; RUNX1-RUNX1T1 fusion protein (AML-ETO)): Here we show that AML1-ETO blocks the transcriptional activity of PU.1 by displacing its coactivator c-Jun.

AP1 (complex: FOS, JUN) [nuclear factor] up-regulates Proliferation (phenotype) (indirect).
  Evidence (PMID 9878062; Homo sapiens): AP‐1 proteins, including c‐Fos and c‐Jun, are prominent nuclear targets of growth factor induced signaling, making AP‐1 a candidate nuclear effector of growth factor induced proliferation.

PTPRC (Receptor-type tyrosine-protein phosphatase C) [receptor] down-regulates the activity of JAK2 by dephosphorylation at Tyr1007 (VLPQDKEyYKVKEPG), Tyr1008 (LPQDKEYyKVKEPGE).
  Evidence (PMID 24252238; Homo sapiens): Src homology-2 (SH2) containing tyrosine phosphatase and CD45 tyrosine phosphatase play a major role in modulating JAK-STAT pathway. SH2 containing tyrosine phosphatases include SHP1 and SHP2 (shatterproof 1 & 2). Their SH2 domains allow attachment to the phospho-tyrosine residues present on activated receptors, JAKs or STAT proteins, leading to dephosphorylation of the substrates.
  Evidence (PMID 11201744; Mus musculus): CD45 is a JAK phosphatase and negatively regulates cytokine receptor signalling these results show that CD45 dephosphorylates functionally important tyrosine residues. It should be noted that, as with our phosphatase assays in vitro, Tyr 1022 and Tyr 1023 of JAK1, Tyr 1007 and Tyr 1008 of JAK2, and Tyr 1054 and Tyr 1055 of Tyk2 are indeed hyperphosphorylated in cd45-deficient cells
  Evidence (PMID 11201744; Mus musculus, BMMC cell): CD45 is a JAK phosphatase and negatively regulates cytokine receptor signalling

JAK2 (Tyrosine-protein kinase JAK2) up-regulates STAT5A [nuclear factor] by phosphorylation at Tyr694 (LAKAVDGyVKPQIKQ).
  Evidence (PMID 9575217; Saccharomyces cerevisiae): Our mutational analysis suggests that the Stat5 SH2 domain is essential for the interaction with Jak2 and that the kinase domain of Jak2 is sufficient for Jak2-Stat5 interaction. Therefore, the Jak kinase domain may be all that is needed to cause Stat phosphorylation in situations where receptor docking is dispensable. [...] Most obviously, mutation of Tyr694 (Stat5a) or Tyr699 (Stat5b) to phenylalanine abolishes phosphorylation

PTGS2 (Prostaglandin G/H synthase 2) up-regulates the quantity of prostaglandin E2(1-) (small molecule) by chemical modification.
  Evidence (PMID 16540375; Homo sapiens): Arachidonic acid is transformed into PGE2 via cyclooxygenase (COX) enzymes and terminal prostaglandin E synthases (PGES)

MDM2 (E3 ubiquitin-protein ligase Mdm2) destabilizes TP53 [nuclear factor] by ubiquitination.
  Evidence (PMID 10935507; Homo sapiens): Many posttranslational modifications of p53, such as phosphorylation, dephosphorylation, acetylation and ribosylation, have been shown to occur following cellular stress. Some of these modifications may activate the p53 protein, interfere with MDM2 binding and/or dictate cellular localization of p53.
  Evidence (PMID 23150757; Homo sapiens): Dual Roles of MDM2 in the Regulation of p53: Ubiquitination Dependent and Ubiquitination Independent Mechanisms of MDM2 Repression of p53 Activity
  Evidence (PMID 22337874; Homo sapiens): The E3 ubiquitin ligase, MDM2, uses a dual-site mechanism to ubiquitinate and degrade the tumor suppressor protein p53, involving interactions with the N-terminal hydrophobic pocket and the acidic domain of MDM2.

CDKN2A (Tumor suppressor ARF) down-regulates the activity of MDM2 by relocalization.
  Evidence (PMID 23416275; Homo sapiens): We propose that p14(arf) increases the binding of p53-mdm2 complexes to chromatin, thereby limiting the access of protein deacetylases to p53.

JUN (Transcription factor Jun) [nuclear factor] up-regulates the activity of SPI1 [nuclear factor] by binding.
  Evidence (PMID 12393465; Homo sapiens, Kasumi-1 cell): These results indicate that AML1-ETO competes c-Jun away from binding to the β3β4 domain of PU.1. Thus, the c-Jun coactivation function of PU.1 is down-regulated and this in turn down-regulates transcriptional activity of PU.1.

SPI1 (Transcription factor PU.1) [nuclear factor] up-regulates Differentiation (phenotype) (indirect).
  Evidence (PMID 12130514; Mus musculus, myeloid progenitor cell): The transcription factor PU.1 is required for normal blood cell development. PU.1 regulates the expression of a number of crucial myeloid genes, such as the macrophage colony-stimulating factor (M-CSF) receptor, the granulocyte colony-stimulating factor (G-CSF) receptor, and the granulocyte-macrophage colony-stimulating factor (GM-CSF) receptor. Myeloid cells derived from PU.1(-/-) mice are blocked at the earliest stage of myeloid differentiation, similar to the blast cells that are the hallmark of human acute myeloid leukemia (AML). These facts led us to hypothesize that molecular abnormalities involving the PU.1 gene could contribute to the development of AML.

CEBPA (CCAAT/enhancer-binding protein alpha) [nuclear factor] represses the expression of MYC [nuclear factor] by transcriptional regulation (indirect).
  Evidence (PMID 12032779; Homo sapiens): Several different transcription factors have been implicated in the down-regulation of c-myc expression during differentiation, including C/EBPalpha, CTCF, BLIMP-1, and RFX1.

CEBPA [nuclear factor] down-regulates SOX4 [nuclear factor] by transcriptional regulation.
  Evidence (PMID 24183681; Homo sapiens): In summary, our data demonstrate that C/EBPα negatively regulates Sox4 transcription via direct DNA-binding.

prostaglandin E2(1-) (small molecule) up-regulates CTNNB1 (indirect).
  Evidence (PMID 23645839; Homo sapiens, hematopoietic stem cell): Prostaglandin E2 (PGE2), 1 of the major metabolites downstream of both COX-1 and COX-2, has been shown to activate β-catenin–dependent signaling in hematopoietic stem cells (HSCs) and promote HSC expansion

MYC (Myc proto-oncogene protein) [nuclear factor] up-regulates Proliferation (phenotype) (indirect).
  Evidence (PMID 9552384; Homo sapiens): C-myc has emerged as one of the central regulators of mammalian cell proliferation.

TP53 (Cellular tumor antigen p53) [nuclear factor] increases the expression of MDM2 by transcriptional regulation (indirect).
  Evidence (PMID 7958853; Mus musculus): The p53 tumor suppressor protein trans-activates mdm2 itself, which is therefore considered a component of a p53 negative feedback loop.

TP53 [nuclear factor] down-regulates Proliferation (phenotype) (indirect).
  Evidence (PMID 7667317; Homo sapiens, fibroblast): P53 controls both the G2/M and the G1 cell cycle checkpoints and mediates reversible growth arrest in human fibroblasts

STAT5A (Signal transducer and activator of transcription 5A) [nuclear factor] up-regulates Proliferation (phenotype) (indirect).
  Evidence (PMID 10072077; Homo sapiens): Here, we demonstrate that, while lymphoid development is normal, Stat5a/b mutant peripheral T cells are profoundly deficient in proliferation and fail to undergo cell cycle progression or to express genes controlling cell cycle progression
  Evidence (PMID 15353555; Homo sapiens, culture condition:CD34+ cell): Here we report that a persistent activation of STAT5A in human CD34+ cells results in enhanced self-renewal. STAT5A drives the expression of a number of proto-oncogenes and cytokines in human CD34+ cells, as well as a number of erythroid-specific genes, favoring erythroid over myeloid differentiation and providing a long-term proliferative advantage for erythroid progenitors.

SOX4 (Transcription factor SOX-4) [nuclear factor] down-regulates Differentiation (phenotype) (indirect).
  Evidence (PMID 24183681; Homo sapiens, leukemia cell): Collectively, our experiments identified the oncogene Sox4 as a factor mediating increased serial-replating ability and blocked differentiation of Cebpa-deficient progenitors.

SOX4 [nuclear factor] up-regulates the activity of CTNNB1 by binding.
  Evidence (PMID 24970928; Homo sapiens, pro-B-lymphocyte): The findings in this study raise the possibility that Sox4 may also antagonize Lef1 (Tcf1 is not expressed in pro-B lymphocytes) function by controlling the stability of β-catenin in pro-B lymphocytes.

CTNNB1 (Catenin beta-1) up-regulates Proliferation (phenotype) (indirect).
  Evidence (PMID 23645839; Homo sapiens): For example, prostaglandin E2 (PGE2), 1 of the major metabolites downstream of both COX-1 and COX-2, has been shown to activate β-catenin–dependent signaling in hematopoietic stem cells (HSCs) and promote HSC expansion
  Evidence (PMID 18697834; Homo sapiens): we showed that β-catenin, a key component of the canonical Wnt-signalling cascade, is present in quiescent satellite cells in the inactive form, but subsequently becomes activated following satellite-cell activation. This observation suggests that the proliferation initiated by the Wnt-signalling cascade does not have to rely on transcription of β-catenin, but rather on activation of this protein, which is already present within the quiescent satellite cells.

Genes: CDKN2A, CEBPA, CTNNB1, FLT3, FOS, JAK2, JUN, MDM2, MYC, PTGS2, PTPRC, SOX4, SPI1, SRSF2, STAT5A, TP53